MNXR200027: reaction in the MetaNetX namespace

Reaction: prostaglandin D2 (MNXM1105793) + NADP(+) (MNXM5) = NADPH (MNXM738702) + PGK2 (MNXM74721)
Mass and charge balanced.
Compounds:
- prostaglandin D2 (MNXM1105793; chebi:57406), C20H31O5, charge -1, SMILES CCCCC[C@H](O)/C=C/[C@H]1C(=O)C[C@H](O)[C@@H]1C/C=C\CCCC(=O)[O-]
- NADP(+) (MNXM5; chebi:58349), C21H25N7O17P3, charge -3, SMILES NC(=O)C1=CC=C[N+]([C@@H]2O[C@H](COP(=O)([O-])OP(=O)([O-])OC[C@H]3O[C@@H](N4C=NC5=C4N=CN=C5N)[C@H](OP(=O)([O-])[O-])[C@@H]3O)[C@@H](O)[C@H]2O)=C1
- NADPH (MNXM738702; chebi:57783), C21H26N7O17P3, charge -4, SMILES NC(=O)C1=CN([C@@H]2O[C@H](COP(=O)([O-])OP(=O)([O-])OC[C@H]3O[C@@H](N4C=NC5=C4N=CN=C5N)[C@H](OP(=O)([O-])[O-])[C@@H]3O)[C@@H](O)[C@H]2O)C=CC1
- PGK2 (MNXM74721; chebi:165341), C20H30O5, charge 0, SMILES CCCCC[C@H](O)/C=C/[C@H]1C(=O)CC(=O)[C@@H]1C/C=C\CCCC(=O)O

The same reaction in each source database:
- MetaCyc RXN-23408: prostaglandin D2 + NADP+ => prostaglandin K2 + NADPH + H+
